Organism: Homo sapiens

Complexes listed under this subunit:
- [this subunit] x2 [PDB; PDB:3nr8, PDB:5okm, PDB:5okn, PDB:6squ, PDB:4a9c, PDB:5oko, PDB:6srr]

Subunit: INPPL1